Organism: Homo sapiens

Regulation collected from pathway and interaction resources:
- MARK3 (MAP/microtubule affinity-regulating kinase 3) acts on [this gene product] [HPRD, PhosphoPoint, SPIKE; PMID 16169070]
- CTCF (Transcriptional repressor CTCF) induces transcription of [this gene product] [DoRothEA-A, ENCODE-proximal, JASPAR, ORegAnno, PAZAR, DoRothEA confidence A; PMID 22951020]
- Binding partners, no direction known: FXN [HPRD, Lit-BM-17, SPIKE; PMID 9700204, 16713569]

Intercellular roles and location: intracellular

Target: PMPCB
Identifier: O75439
Protein name: Mitochondrial-processing peptidase subunit beta